One subsystem of iCstr1116FB23 (BioModels MODEL2304270004), a genome-scale metabolic model of Corynebacterium striatum: 50 reactions and 50 genes.

- AMP + ATP <=> 2 ADP in the default. Adenylate kinase (EC 2.7.4.3), encoded by I6I73_05515. Rhea 12973, 12974; KEGG R00127; MetaNetX MNXR95450.
- ATP => CAMP + Diphosphate in the default. Adenylate cyclase (EC 4.6.1.1), encoded by I6I73_06475 or I6I73_07640 or I6I73_08630. Rhea 15389, 15390; KEGG R00089; MetaNetX MNXR95444.
- CAMP + H2O => AMP + H+ in the default. 3',5'-cyclic-nucleotide phosphodiesterase (EC 3.1.4.17, 3.1.4.53), no gene assigned. Rhea 25277, 25278; KEGG R00191; MetaNetX MNXR95886.
- Adenine + 5-Phospho-alpha-D-ribose 1-diphosphate => AMP + Diphosphate in the default. Adenine phosphoribosyltransferase (EC 2.4.2.7, 2.4.2.8), encoded by I6I73_00710. Rhea 16609, 16610; KEGG R00190; MetaNetX MNXR95482.
- Allantoate + H2O <=> (-)-Ureidoglycolate + Urea in the default. Allantoate amidinohydrolase  reversible (EC 3.5.3.4), no gene assigned. Rhea 11016, 11017; KEGG R02422; MetaNetX MNXR95767.
- P1,P4-Bis(5'-adenosyl) tetraphosphate + H2O => 2 ADP + 2 H+ in the default. Ap4A hydrolase (EC 3.6.1.41), encoded by I6I73_00630. Rhea 24252, 24253; KEGG R00125; MetaNetX MNXR95856.
- Deoxyadenosine + H2O + H+ => Deoxyinosine + Ammonium in the default. Deoxyadenosine deaminase (EC 3.5.4.4), no gene assigned. Rhea 28190, 28191; KEGG R02556; MetaNetX MNXR97076.
- ATP + DAMP <=> ADP + DADP in the default. Deoxyadenylate kinase (EC 2.7.4.11, 2.7.4.13, 2.7.4.3), no gene assigned. Rhea 23100, 23101; KEGG R01547; MetaNetX MNXR96117.
- ATP + DADP <=> ADP + DATP in the default. Nucleoside-diphosphate kinase (ATP:dADP) (EC 2.7.4.6), encoded by I6I73_10695. Rhea 27674, 27675; KEGG R01137; MetaNetX MNXR101940.
- L-Glutamine + H2O + 5-Phospho-alpha-D-ribose 1-diphosphate => L-Glutamate + Diphosphate + 5-Phospho-beta-D-ribosylamine in the default. Glutamine phosphoribosyldiphosphate amidotransferase (EC 2.4.2.14), encoded by I6I73_09775. Rhea 14905, 14906; KEGG R01072; MetaNetX MNXR100287.
- ATP + Glycine + 5-Phospho-beta-D-ribosylamine <=> ADP + N1-(5-Phospho-D-ribosyl)glycinamide + H+ + Phosphate in the default. Phosphoribosylglycinamide synthase (EC 6.3.4.13), encoded by I6I73_09710. KEGG R04144; MetaNetX MNXR103139.
- 10-Formyltetrahydrofolate + N1-(5-Phospho-D-ribosyl)glycinamide <=> N2-Formyl-N1-(5-phospho-D-ribosyl)glycinamide + H+ + 5,6,7,8-Tetrahydrofolate in the default. Phosphoribosylglycinamide formyltransferase (EC 2.1.2.2), encoded by I6I73_09230 or I6I73_03675. Rhea 15053, 15054; KEGG R04325; MetaNetX MNXR99623.
- 10-Formyltetrahydrofolate + 5-Amino-1-(5-Phospho-D-ribosyl)imidazole-4-carboxamide <=> 5-Formamido-1-(5-phospho-D-ribosyl)imidazole-4-carboxamide + 5,6,7,8-Tetrahydrofolate in the default. Phosphoribosylaminoimidazolecarboxamide formyltransferase (EC 2.1.2.3), encoded by I6I73_03670. Rhea 22192, 22193; KEGG R04560; MetaNetX MNXR95639.
- H2O + IMP <=> 5-Formamido-1-(5-phospho-D-ribosyl)imidazole-4-carboxamide in the default. IMP cyclohydrolase (EC 2.1.2.3, 3.5.4.10), encoded by I6I73_03670. Rhea 18445, 18446; KEGG R01127; MetaNetX MNXR100783.
- ATP + Formate + N1-(5-Phospho-D-ribosyl)glycinamide => ADP + N2-Formyl-N1-(5-phospho-D-ribosyl)glycinamide + H+ + Phosphate in the default. GAR transformylase-T (EC 2.1.2.-), encoded by I6I73_09230. Rhea 24829, 24830; KEGG R06974; MetaNetX MNXR100042.
- ATP + GTP => AMP + Guanosine 3'-diphosphate 5'-triphosphate in the default. GTP diphosphokinase (EC 2.7.6.5), encoded by I6I73_00715. Rhea 22088, 22089; KEGG R00429; MetaNetX MNXR100457.
- Guanine + 5-Phospho-alpha-D-ribose 1-diphosphate => GMP + Diphosphate in the default. Guanine phosphoribosyltransferase (EC 2.4.2.22, 2.4.2.7, 2.4.2.8), encoded by I6I73_07240 or I6I73_09460. Rhea 25424, 25425; KEGG R01229; MetaNetX MNXR100409.
- ATP + GMP <=> ADP + GDP in the default. Guanylate kinase (GMP:ATP) (EC 2.7.4.8), encoded by I6I73_01775. Rhea 20780, 20781; KEGG R00332; MetaNetX MNXR100144.
- GMP + H2O => Guanosine + Phosphate in the default. 5'-nucleotidase (GMP) (EC 3.1.3.5), encoded by I6I73_11245. Rhea 27714, 27715; KEGG R01227; MetaNetX MNXR100381.
- H2O + Inosine => Hypoxanthine + D-Ribose in the default. Inosine hydrolase (EC 3.2.2.1, 3.2.2.2, 3.2.2.8), encoded by I6I73_01570. Rhea 16657, 16658; KEGG R01770; MetaNetX MNXR100844.
- Hypoxanthine + 5-Phospho-alpha-D-ribose 1-diphosphate => IMP + Diphosphate in the default. Hypoxanthine phosphoribosyltransferase (Hypoxanthine) (EC 2.4.2.8), encoded by I6I73_07240 or I6I73_09460. Rhea 17973, 17974; KEGG R01132; MetaNetX MNXR100752.
- L-Aspartate + GTP + IMP => N6-(1,2-Dicarboxyethyl)-AMP + GDP + 2 H+ + Phosphate in the default. Adenylosuccinate synthase (EC 6.3.4.4), encoded by I6I73_09220. Rhea 15753, 15754; KEGG R01135; MetaNetX MNXR95495.
- N6-(1,2-Dicarboxyethyl)-AMP <=> AMP + Fumarate in the default. Adenylsuccinate lyase (EC 4.3.2.2), encoded by I6I73_09715. Rhea 16853, 16854; KEGG R01083; MetaNetX MNXR95493.
- (S)-2-[5-Amino-1-(5-phospho-D-ribosyl)imidazole-4-carboxamido]succinate <=> 5-Amino-1-(5-Phospho-D-ribosyl)imidazole-4-carboxamide + Fumarate in the default. Adenylosuccinate lyase (EC 4.3.2.2), encoded by I6I73_09715. Rhea 23920, 23921; KEGG R04559; MetaNetX MNXR108966.
- H2O + IMP + NAD+ => H+ + NADH + Xanthosine 5'-phosphate in the default. IMP dehydrogenase (EC 1.1.1.205), encoded by I6I73_02020 or (I6I73_05270 and I6I73_05275). Rhea 11708, 11709; KEGG R01130; MetaNetX MNXR100830.
- ATP + L-Glutamine + H2O + Xanthosine 5'-phosphate => AMP + L-Glutamate + GMP + 2 H+ + Diphosphate in the default. GMP synthase (EC 6.3.5.2), encoded by I6I73_05255. Rhea 11680, 11681; KEGG R01231; MetaNetX MNXR100384.
- ATP + GDP <=> ADP + GTP in the default. Nucleoside-diphosphate kinase (ATP:GDP) (EC 2.7.4.6), encoded by I6I73_10695. Rhea 27686, 27687; KEGG R00330; MetaNetX MNXR96119.
- AMP + H2O => Adenosine + Phosphate in the default. 5'-nucleotidase (AMP) (EC 3.1.3.5), encoded by I6I73_11245. Rhea 29375, 29376; KEGG R00183; MetaNetX MNXR102037.
- Adenosine + ATP => ADP + AMP + H+ in the default. Adenosine kinase (EC 2.7.1.20, 2.7.1.74), no gene assigned. Rhea 20824, 20825; KEGG R00185; MetaNetX MNXR95456.
- ATP + H2O => ADP + H+ + Phosphate in the default. Nucleoside-triphosphatase (ATP) (EC 3.6.1.15, 3.6.1.3, 3.6.1.5, 3.6.1.8, 3.6.3.1, 3.6.3.10, 3.6.3.11, 3.6.3.12, 3.6.3.14, 3.6.3.15, 3.6.3.16, 3.6.3.17, 3.6.3.18, 3.6.3.19, 3.6.3.2, 3.6.3.20, 3.6.3.21, 3.6.3.22, 3.6.3.23, 3.6.3.24, 3.6.3.25, 3.6.3.26, 3.6.3.27, 3.6.3.28, 3.6.3.29, 3.6.3.3, 3.6.3.30, 3.6.3.31, 3.6.3.32, 3.6.3.33, 3.6.3.34, 3.6.3.35, 3.6.3.36, 3.6.3.37, 3.6.3.38, 3.6.3.39, 3.6.3.4, 3.6.3.40, 3.6.3.41, 3.6.3.42, 3.6.3.43, 3.6.3.44, 3.6.3.46, 3.6.3.47, 3.6.3.48, 3.6.3.49, 3.6.3.5, 3.6.3.50, 3.6.3.51, 3.6.3.52, 3.6.3.53, 3.6.3.54, 3.6.3.6, 3.6.3.7, 3.6.3.8, 3.6.3.9, 3.6.4.1, 3.6.4.10, 3.6.4.11, 3.6.4.12, 3.6.4.13, 3.6.4.2, 3.6.4.3, 3.6.4.4, 3.6.4.5, 3.6.4.6, 3.6.4.7, 3.6.4.8, 3.6.4.9), encoded by I6I73_09100 or I6I73_04170. Rhea 13065, 13066; KEGG R00086; MetaNetX MNXR96131.
- H2O + ITP => H+ + IDP + Phosphate in the default. Nucleoside-triphosphatase (ITP) (EC 3.6.1.5), encoded by I6I73_04170. Rhea 28330, 28331; KEGG R00719; MetaNetX MNXR100892.
- GTP + H2O => GDP + H+ + Phosphate in the default. Nucleoside-triphosphatase (GTP) (EC 3.6.1.15, 3.6.1.5, 3.6.5.1, 3.6.5.2, 3.6.5.3, 3.6.5.4, 3.6.5.5, 3.6.5.6), encoded by I6I73_00155 or I6I73_02865 or I6I73_02950 or I6I73_02975 or I6I73_04170 or I6I73_05725 or (I6I73_02830 and I6I73_03300 and I6I73_05720). Rhea 19669, 19670; KEGG R00335; MetaNetX MNXR102043.
- H2O + XTP => H+ + Diphosphate + Xanthosine 5'-phosphate in the default. Nucleoside triphosphate pyrophosphorylase (xtp) (EC 3.6.1.-, 3.6.1.66), encoded by I6I73_10090. Rhea 28610, 28611; KEGG R02720; MetaNetX MNXR102051.
- GTP + H2O => GMP + H+ + Diphosphate in the default. Nucleoside triphosphate pyrophosphorylase (gtp) (EC 3.6.1.-, 3.6.1.8, 3.6.1.9), encoded by I6I73_07330 or I6I73_03180. Rhea 29391, 29392; KEGG R00426; MetaNetX MNXR102052.
- ATP + H2O => AMP + H+ + Diphosphate in the default. Nucleoside triphosphate pyrophosphorylase (atp) (EC 3.6.1.8, 3.6.1.9), encoded by I6I73_03180. Rhea 14245, 14246; KEGG R00087; MetaNetX MNXR102054.
- H2O + ITP => H+ + IMP + Diphosphate in the default. Nucleoside triphosphate pyrophosphorylase (itp) (EC 3.6.1.-, 3.6.1.8, 3.6.1.9), encoded by I6I73_10090. Rhea 29399, 29400; KEGG R00720; MetaNetX MNXR102056.
- H2O + Guanosine 3',5'-bis(diphosphate) => GDP + Diphosphate + H+ in the default. Guanosine-3',5'-bis(diphosphate) 3'-diphosphatase (EC 3.1.7.2), encoded by I6I73_01920. Rhea 14253, 14254; KEGG R00336; MetaNetX MNXR103109.
- 5-amino-1-(5-phospho-D-ribosyl)imidazole-4-carboxylate + L-Aspartate + ATP => (S)-2-[5-Amino-1-(5-phospho-D-ribosyl)imidazole-4-carboxamido]succinate + ADP + 2 H+ + Phosphate in the default. Phosphoribosylaminoimidazolesuccinocarboxamide synthase (EC 6.3.2.6), encoded by I6I73_09720. Rhea 22628, 22629; KEGG R04591; MetaNetX MNXR108987.
- ADP + Reduced thioredoxin => DADP + H2O + Oxidized thioredoxin in the default. Ribonucleoside-diphosphate reductase (ADP) (EC 1.17.4.1), encoded by I6I73_07905 or I6I73_08535 or I6I73_10005 or I6I73_10590 or I6I73_10600 or (I6I73_10010 and I6I73_10020) or (I6I73_10010 and I6I73_10590). KEGG R02017; MetaNetX MNXR104060.
- GDP + Reduced thioredoxin => DGDP + H2O + Oxidized thioredoxin in the default. Ribonucleoside-diphosphate reductase (GDP) (EC 1.17.4.1), encoded by I6I73_07905 or I6I73_08535 or I6I73_10005 or I6I73_10600 or (I6I73_10010 and I6I73_10020) or (I6I73_10010 and I6I73_10590). KEGG R02019; MetaNetX MNXR104062.
- ATP + DGMP <=> ADP + DGDP in the default. Deoxyguanylate kinase (dGMP:ATP) (EC 2.7.4.12, 2.7.4.13, 2.7.4.8), encoded by I6I73_01775. Rhea 12697, 12698; KEGG R02090; MetaNetX MNXR97320.
- ATP + DGDP <=> ADP + DGTP in the default. Nucleoside-diphosphate kinase (ATP:dGDP) (EC 2.7.4.6), encoded by I6I73_10695. Rhea 27690, 27691; KEGG R01857; MetaNetX MNXR96118.
- DGTP + H2O => DGMP + H+ + Diphosphate in the default. Nucleoside triphosphate pyrophosphorylase (dgtp) (EC 3.6.1.-, 3.6.1.19, 3.6.1.9), encoded by I6I73_07330 or I6I73_03180. Rhea 28362, 28363; KEGG R01855; MetaNetX MNXR102049.
- DGTP + H2O => Deoxyguanosine + Inorganic triphosphate in the default. Nucleoside triphosphate tripolyhydrolase (EC 3.1.5.1), encoded by I6I73_11110. Rhea 15193, 15194; KEGG R01856; MetaNetX MNXR102057.
- ATP + Reduced thioredoxin => DATP + H2O + Oxidized thioredoxin in the default. Ribonucleoside triphosphate reductase  ATP (EC 1.17.4.2), encoded by I6I73_10005 or I6I73_05740. KEGG R02014; MetaNetX MNXR104070.
- GTP + Reduced thioredoxin => DGTP + H2O + Oxidized thioredoxin in the default. Ribonucleoside triphosphate reductase  GTP (EC 1.17.4.2), encoded by I6I73_10005 or I6I73_05740. KEGG R02020; MetaNetX MNXR104073.
- ATP + H+ + Sulfate => Adenosine 5'-phosphosulfate + Diphosphate in the default. Sulfate adenylyltransferase (EC 2.7.7.4), encoded by I6I73_09055 and I6I73_09060. Rhea 18133, 18134; KEGG R00529; MetaNetX MNXR104240.
- Adenosine 5'-phosphosulfate + ATP => ADP + H+ + 3'-Phosphoadenylyl sulfate in the default. Adenylyl-sulfate kinase (EC 2.7.1.25), encoded by I6I73_09060. Rhea 24152, 24153; KEGG R00509; MetaNetX MNXR95159.
- 5-Phospho-alpha-D-ribose 1-diphosphate + Xanthine => Diphosphate + Xanthosine 5'-phosphate in the default. Xanthine phosphoribosyltransferase (EC 2.4.2.22, 2.4.2.8), encoded by I6I73_07240 or I6I73_09460. Rhea 10800, 10801; KEGG R02142; MetaNetX MNXR105243.
- ATP + H2O => ADP + H+ + Phosphate in the default. ATP maintenance requirement (EC 3.6.1.15, 3.6.1.3, 3.6.1.5, 3.6.1.8, 3.6.3.1, 3.6.3.10, 3.6.3.11, 3.6.3.12, 3.6.3.14, 3.6.3.15, 3.6.3.16, 3.6.3.17, 3.6.3.18, 3.6.3.19, 3.6.3.2, 3.6.3.20, 3.6.3.21, 3.6.3.22, 3.6.3.23, 3.6.3.24, 3.6.3.25, 3.6.3.26, 3.6.3.27, 3.6.3.28, 3.6.3.29, 3.6.3.3, 3.6.3.30, 3.6.3.31, 3.6.3.32, 3.6.3.33, 3.6.3.34, 3.6.3.35, 3.6.3.36, 3.6.3.37, 3.6.3.38, 3.6.3.39, 3.6.3.4, 3.6.3.40, 3.6.3.41, 3.6.3.42, 3.6.3.43, 3.6.3.44, 3.6.3.46, 3.6.3.47, 3.6.3.48, 3.6.3.49, 3.6.3.5, 3.6.3.50, 3.6.3.51, 3.6.3.52, 3.6.3.53, 3.6.3.54, 3.6.3.6, 3.6.3.7, 3.6.3.8, 3.6.3.9, 3.6.4.1, 3.6.4.10, 3.6.4.11, 3.6.4.12, 3.6.4.13, 3.6.4.2, 3.6.4.3, 3.6.4.4, 3.6.4.5, 3.6.4.6, 3.6.4.7, 3.6.4.8, 3.6.4.9), no gene assigned. Rhea 13065, 13066; KEGG R00086; MetaNetX MNXR96131.

Subsystem: Purine metabolism